Ortholog: potassium large conductance calcium-activated channel subfamily M alpha member 1
KEGG ortholog K04936
Symbol: KCNMA1, KCA1.1

Pathways
  cGMP-PKG signaling pathway (map04022)
  Vascular smooth muscle contraction (map04270)
  map04900 (map04900)
  Insulin secretion (map04911)
  Renin secretion (map04924)
  Salivary secretion (map04970)
  Pancreatic secretion (map04972)

Diseases
  Idiopathic generalized epilepsies (H00808)
  Generalized epilepsy and paroxysmal dyskinesia (H01258)

Functional classification
  KEGG Orthology (KO) > Brite Hierarchies > Protein families: signaling and cellular processes > Ion channels
  Ion channels > Voltage-gated cation channels > Potassium channel, calcium- and sodium-activated (KCa/KNa)

Genes in model organisms
  Homo sapiens (human): KCNMA1
  Mus musculus (house mouse): Kcnma1
  Drosophila melanogaster (fruit fly): slo
  Caenorhabditis elegans (nematode): slo-1
  Rattus norvegicus (rat): Kcnma1
  Danio rerio (zebrafish): kcnma1a, kcnma1b

Cross-references
  GO: 0015269
  TC: 1.A.1.3.1 1.A.1.3.2 1.A.1.3.3

References
  Wang YW et al. Consequences of the stoichiometry of Slo1 alpha and auxiliary beta subunits on functional properties of large-conductance Ca2+-activated K+ channels. J Neurosci 22:1550-61 (2002) doi:10.1523/JNEUROSCI.22-05-01550.2002
